MAST4 (Homo sapiens): relations recorded in PhosphoSitePlus

MAST4 controls phosphorylation of DYNLT1 [PMID 21394082, 23954591, 29693725, 37726137].